A KEGG ortholog group

[Reactions catalysed]
Hexadecanoic acid + [Reduced NADPH---hemoprotein reductase] + Oxygen <=> 16-Hydroxypalmitate + [Oxidized NADPH---hemoprotein reductase] + H2O (R09451)

[Pathways]
Cutin, suberine and wax biosynthesis (map00073)
Metabolic pathways (map01100)

[Functional classification]
KEGG Orthology (KO) > Brite Hierarchies > Protein families: metabolism > Cytochrome P450
Cytochrome P450 > Cytochrome P450, plant type > CYP86 family

This ortholog is fatty acid omega-hydroxylase.
KEGG ortholog K15398
Symbol: CYP86A4S
EC: 1.14.-.-

[Genes in model organisms]
Arabidopsis thaliana (thale cress): CYP86A4, CYP86A7, CYP86A8, CYP86A2
Oryza sativa japonica (Japanese rice): 4330250, 4336648

[References]
Li-Beisson Y et al. Nanoridges that characterize the surface morphology of flowers require the synthesis of cutin polyester. Proc Natl Acad Sci U S A 106:22008-13 (2009) doi:10.1073/pnas.0909090106
